Organism: Erythrocebus patas (Red guenon) (Cercopithecus patas)

Member: Tripartite motif-containing protein 5, gene TRIM5, UniProt Q5D7I3, EC 2.3.2.27
  S-ubiquitinyl-[E2 ubiquitin-conjugating enzyme]-L-cysteine + [acceptor protein]-L-lysine = [E2 ubiquitin-conjugating enzyme]-L-cysteine + N(6)-ubiquitinyl-[acceptor protein]-L-lysine.
  Location: Cytoplasm. Nucleus

Pathway: protein ubiquitination (protein modification) in Erythrocebus patas (Red guenon) (Cercopithecus patas).
